Curated chemical-gene interactions, Comparative Toxicogenomics Database
Organism: Mus musculus

The compound results in decreased expression of mRNA:
- Nkx2-1, Scgb1a1, Sftpb, Sftpc (PMID 12194114)
- Smad2, Smad3, Smad4, Smad7 (PMID 12149686)
- Edn1, Ednra (PMID 12407540)
- Fgf10 (PMID 11404268)
- Wnt2 (PMID 21034933)

The compound results in increased expression of mRNA:
- Hoxa5, Hoxb3 (PMID 18351244)
- Acta2 (PMID 9575882)
- Fgfr3 (PMID 9859898)
- Gja1 (PMID 16720372)

The compound affects the expression of protein:
- Gja1 (PMID 16720372)
- Hoxb5 (PMID 12505043)
- Nkx2-1 (PMID 9575882)

The compound results in increased cleavage of protein:
- Casp3 (PMID 15582350)

The compound results in decreased expression of protein:
- Edn1 (PMID 12407540)

Interactions in context:
- Acetylcysteine inhibits the reaction [the compound results in increased cleavage of CASP3 protein] (PMID 15582350)
- Dexamethasone inhibits the reaction [the compound results in decreased expression of EDN1 mRNA] (PMID 12407540)
- Dexamethasone inhibits the reaction [the compound results in decreased expression of EDN1 protein] (PMID 12407540)
- [the compound co-treated with N,N'-bis(dichloroacetyl)-1,8-octamethylenediamine] results in decreased expression of HOPX mRNA (PMID 30995255)
- [the compound co-treated with N,N'-bis(dichloroacetyl)-1,8-octamethylenediamine] results in decreased expression of HOPX protein (PMID 30995255)
- the compound inhibits the reaction [Vitamin A results in increased expression of HOXA1 mRNA] (PMID 23696197)
- [the compound co-treated with N,N'-bis(dichloroacetyl)-1,8-octamethylenediamine] results in increased expression of ID2 mRNA (PMID 30995255)
- the compound binds to and results in increased activity of NR1I2 protein (PMID 21115097, 33049310)
- [the compound co-treated with N,N'-bis(dichloroacetyl)-1,8-octamethylenediamine] results in decreased expression of PDPN mRNA (PMID 30995255)
- [the compound co-treated with N,N'-bis(dichloroacetyl)-1,8-octamethylenediamine] results in decreased expression of PDPN protein (PMID 30995255)
- the compound binds to and results in increased activity of PPARG protein (PMID 33049310)
- SULT1A1 protein results in increased activity of the compound (PMID 14754874)
- the compound inhibits the reaction [Lipopolysaccharides results in increased expression of TNF protein] (PMID 15256756)

Effects on cell and tissue processes:
- the compound results in increased apoptotic process, in Cell Line, Tumor (PMID 15582350)
- [the compound co-treated with N,N'-bis(dichloroacetyl)-1,8-octamethylenediamine] results in decreased lung development, in Embryo, Mammalian, Lung (PMID 30995255)
- the compound results in increased MAPK cascade, in Cell Line, Tumor (PMID 15582350)
- the compound results in increased response to oxidative stress, in Cell Line, Tumor (PMID 15582350)

Compound: nitrofen (MeSH C007350)
